Reaction: NADP+ + Testosterone <-> H+ + NADPH + Androst-4-ene-3,17-dione (SABIO-RK)

Cavia porcellus: alcohol dehydrogenase (NADP+) (EC 1.1.1.2). Source: Dihydrodiol dehydrogenases in guinea pig liver (PMID 3535806).
  Testosterone + NADP+ => NADPH + Androst-4-ene-3,17-dione + H+; tissue liver; rate law Michaelis-Menten; pH 10.5, 25 °C; concentration(Testosterone) 0 to 5e-05 M, Km(Testosterone) 1.2e-05 M, concentration(NADP+) 0.00025 M, Vmax 1.417e-05 katal g^-1
  NADP+ + Testosterone => H+ + NADPH + Androst-4-ene-3,17-dione; tissue liver; rate law Michaelis-Menten; pH 10.5, 25 °C; Km(Testosterone) 8e-06 M, concentration(Testosterone) 0 to 5e-05 M, concentration(NADP+) 0.00025 M, Vmax 1.15e-05 katal g^-1
  Testosterone + NADP+ => NADPH + H+ + Androst-4-ene-3,17-dione; tissue liver; rate law Michaelis-Menten; pH 10.5, 25 °C; Vmax 1.833e-05 katal g^-1, concentration(Testosterone) 0 to 5e-05 M, Km(Testosterone) 9e-06 M, concentration(NADP+) 0.00025 M
  NADP+ + Testosterone => Androst-4-ene-3,17-dione + NADPH + H+; tissue liver; rate law Michaelis-Menten; pH 10.5, 25 °C; Vmax 1.283e-05 katal g^-1, concentration(NADP+) 0.00025 M, Km(Testosterone) 1e-05 M, concentration(Testosterone) 0 to 5e-05 M
  NADP+ + Testosterone => Androst-4-ene-3,17-dione + H+ + NADPH; tissue liver; rate law Michaelis-Menten; pH 10.5, 25 °C; Km(Testosterone) 9e-06 M, Vmax 7.333e-06 katal g^-1, concentration(NADP+) 0.00025 M, concentration(Testosterone) 0 to 5e-05 M
  Testosterone + NADP+ => H+ + Androst-4-ene-3,17-dione + NADPH; tissue liver; rate law Michaelis-Menten; pH 10.5, 25 °C; concentration(Testosterone) 0 to 5e-05 M, Km(Testosterone) 4.8e-05 M, concentration(NADP+) 0.00025 M, Vmax 3.75e-05 katal g^-1
  Testosterone + NADP+ => H+ + NADPH + Androst-4-ene-3,17-dione; tissue liver; rate law Michaelis-Menten; pH 10.5, 25 °C; concentration(Testosterone) 0 to 5e-05 M, Km(Testosterone) 0.000123 M, Vmax 2.217e-05 katal g^-1, concentration(NADP+) 0.00025 M
Homo sapiens: 3alpha-hydroxysteroid dehydrogenase (A-specific) (EC 1.1.1.213).
  Testosterone + NADP+ => H+ + NADPH + Androst-4-ene-3,17-dione; rate law Michaelis-Menten; recombinant; pH 7, 37 °C; concentration(NADP+) 0.0023 M, concentration(Testosterone) 2.5e-06 to 5e-05 M, Km(Testosterone) 1.19e-05 ± 4.4e-06 M, kcat 0.0009 ± 0.0001333 s^-1, Vmax 2.083e-08 ± 3e-09 mol s^-1 g^-1, kcat/Km(Testosterone) 75.67 M^-1 s^-1
Homo sapiens: 3alpha-hydroxysteroid dehydrogenase (A-specific) (EC 1.1.1.213), AKR1C2 (P52895). Source: Structure of the human 3alpha-hydroxysteroid dehydrogenase type 3 in complex with testosterone and NADP at 1.25-A resolution (PMID 11514561).
  NADP+ + Testosterone => Androst-4-ene-3,17-dione + H+ + NADPH; tissue prostate; recombinant; pH 7.5, 37 °C; Km(Testosterone) 6.7e-07 ± 1.8e-07 M, kcat/Km(Testosterone) 183.3 M^-1 s^-1, kcat 0.0001183 s^-1, concentration(NADP+) 0.0001 M
  NADPH + H+ + Androst-4-ene-3,17-dione => NADP+ + Testosterone; tissue prostate; recombinant; pH 7.5, 37 °C; concentration(NADPH) 0.0001 M, Km(Androst-4-ene-3,17-dione) 1.38e-06 ± 3.1e-07 M, kcat/Km(Androst-4-ene-3,17-dione) 816.7 M^-1 s^-1, kcat 0.001117 s^-1
Homo sapiens: testosterone 17beta-dehydrogenase (NADP+) (EC 1.1.1.64).
  NADP+ + Testosterone => NADPH + Androst-4-ene-3,17-dione + H+; rate law Michaelis-Menten; recombinant; pH 7, 25 °C; concentration(unknown compound) 0.05 mg/ml, concentration(Testosterone) 3e-06 to 5e-05 M, Vmax 2e-08 ± 1.833e-09 mol s^-1 g^-1, kcat/Km(Testosterone) 18.33 M^-1 s^-1, kcat 0.0007333 s^-1, Km(Testosterone) 3.98e-05 ± 6.6e-06 M, concentration(NADP+) 0.0023 M
  NADP+ + Testosterone => Androst-4-ene-3,17-dione + NADPH + H+; rate law Michaelis-Menten; recombinant; pH 7, 25 °C; Km(Testosterone) 2.43e-05 ± 7.5e-06 M, concentration(Testosterone) 3e-06 to 5e-05 M, kcat/Km(Testosterone) 33.33 M^-1 s^-1, concentration(unknown compound) 0.05 mg/ml, concentration(NADP+) 0.0023 M, kcat 0.0008167 s^-1, Vmax 2.233e-08 ± 3e-09 mol s^-1 g^-1
Homo sapiens: testosterone 17beta-dehydrogenase (NADP+) (EC 1.1.1.64), AKR1C3 (P42330). Source: Structure-based inhibitor design for an enzyme that binds different steroids: a potent inhibitor for human type 5 17beta-hydroxysteroid dehydrogenase (PMID 17166832).
  Testosterone + NADP+ => H+ + Androst-4-ene-3,17-dione + NADPH; recombinant; pH 7.5, 37 °C; concentration(NADP+) 0.0002 M, Km(Testosterone) 2.9e-06 ± 5e-07 M, concentration(Testosterone) 8e-07 to 1e-05 M, concentration(unknown compound) 2e-07 M
  Testosterone + NADP+ => Androst-4-ene-3,17-dione + NADPH + H+; inhibited by EM-1404; rate law Competitive inhibition; recombinant; pH 7.5, 37 °C; concentration(EM-1404) 0 to 2.5e-08 M, concentration(Testosterone) 8e-07 to 1e-05 M, concentration(NADP+) 0.0002 M, Ki(EM-1404) 6.9e-09 ± 1.4e-09 M, concentration(unknown compound) 2e-07 M
Homo sapiens: testosterone 17beta-dehydrogenase (NADP+) (EC 1.1.1.64), AKR1C3 (P42330). Source: An indomethacin analogue, N-(4-chlorobenzoyl)-melatonin, is a selective inhibitor of aldo-keto reductase 1C3 (type 2 3alpha-HSD, type 5 17beta-HSD, and prostaglandin F synthase), a potential target for the treatment of hormone dependent and hormone independent malignancies (PMID 17950253).
  Androst-4-ene-3,17-dione + NADPH + H+ => NADP+ + Testosterone; recombinant; pH 7, 37 °C; concentration(Androst-4-ene-3,17-dione) 2.5e-06 to 4e-05 M, kcat 0.002667 ± 0.0003333 s^-1, Km(Androst-4-ene-3,17-dione) 6.6e-06 ± 2.4e-06 M, concentration(NADPH) 0.0002 M, kcat/Km(Androst-4-ene-3,17-dione) 400 M^-1 s^-1
  NADPH + Androst-4-ene-3,17-dione + H+ => Testosterone + NADP+; inhibited by Indomethacin; rate law Competitive inhibition; recombinant; pH 7, 37 °C; concentration(Androst-4-ene-3,17-dione) 2.8e-06 to 2.4e-05 M, concentration(Indomethacin) 0 to 7.5e-05 M, concentration(NADPH) 0.0002 M, Ki(Indomethacin) 8.2e-06 M, IC50(Indomethacin) 8.5e-06 M
  NADPH + H+ + Androst-4-ene-3,17-dione => Testosterone + NADP+; inhibited by N-(4-Chlorobenzoyl)-melatonin; rate law Competitive inhibition; recombinant; pH 7, 37 °C; concentration(NADPH) 0.0002 M, concentration(N-(4-Chlorobenzoyl)-melatonin) 0 to 4e-05 M, concentration(Androst-4-ene-3,17-dione) 5e-06 to 3.5e-05 M, IC50(N-(4-Chlorobenzoyl)-melatonin) 1.14e-05 M, Ki(N-(4-Chlorobenzoyl)-melatonin) 6e-06 M
  Testosterone + NADP+ => H+ + NADPH + Androst-4-ene-3,17-dione; inhibited by Indomethacin; rate law Competitive inhibition; recombinant; pH 7, 37 °C; Ki(Indomethacin) 5e-06 M, concentration(NADP+) 0.0002 M, concentration(Testosterone) 5e-06 to 4.25e-05 M
Homo sapiens: testosterone 17beta-dehydrogenase (NADP+) (EC 1.1.1.64), AKR1C3 (P42330). Source: Characteristics of a highly labile human type 5 17beta-hydroxysteroid dehydrogenase (PMID 9927279).
  NADPH + H+ + Androst-4-ene-3,17-dione => NADP+ + Testosterone
Homo sapiens: testosterone 17beta-dehydrogenase (NADP+) (EC 1.1.1.64), AKR1C2 (P52895). Source: Mouse 17alpha-hydroxysteroid dehydrogenase (AKR1C21) binds steroids differently from other aldo-keto reductases: identification and characterization of amino acid residues critical for substrate binding (PMID 17442338).
  H+ + Androst-4-ene-3,17-dione + NADPH => NADP+ + Testosterone
  values for mutant Y24A, pH 7.3, 37.0 °C: Km(Androst-4-ene-3,17-dione) 2.957e-05 M, kcat(Androst-4-ene-3,17-dione) 0.0215 s^-1, kcat/Km(Androst-4-ene-3,17-dione) 733.3 M^-1 s^-1
Mus musculus: testosterone 17beta-dehydrogenase (NADP+) (EC 1.1.1.64), Akr1c21 (Q91WR5). Source: Mouse 17alpha-hydroxysteroid dehydrogenase (AKR1C21) binds steroids differently from other aldo-keto reductases: identification and characterization of amino acid residues critical for substrate binding (PMID 17442338).
  NADPH + Androst-4-ene-3,17-dione + H+ => NADP+ + Testosterone; kcat 0.03683 s^-1, kcat/Km(Androstenedione) 300 M^-1 s^-1, Km(Androstenedione) 0.0001246 ± 7.98e-06 M, concentration(NADPH) 0.001 M, concentration(Androstenedione) 5e-07 M
Mus musculus: testosterone 17beta-dehydrogenase (NADP+) (EC 1.1.1.64), Akr1c21 (Q91WR5). Source: Mouse liver dihydrodiol dehydrogenases. Identity of the predominant and a minor form with 17 beta-hydroxysteroid dehydrogenase and aldehyde reductase (PMID 3276326).
  NADP+ + Testosterone => H+ + NADPH + Androst-4-ene-3,17-dione; tissue liver; pH 10, 25 °C; Km(Testosterone) 1.9e-05 M, Vmax 6.333e-05 mol s^-1 g^-1, concentration(NADP+) 0.00025 M
  Testosterone + NADP+ => NADPH + Androst-4-ene-3,17-dione + H+; tissue liver; inhibited by Hexestrol; rate law Competitive inhibition; pH 10, 25 °C; Ki(Hexestrol) 9e-07 M, concentration(NADP+) 0.00025 M, concentration(Testosterone) 5e-05 M
Oryctolagus cuniculus: carbonyl reductase (NADPH) (EC 1.1.1.184).
  H+ + NADPH + Androst-4-ene-3,17-dione => NADP+ + Testosterone; rate law Michaelis-Menten; pH 5.4, 25 °C; Vmax 5.333e-05 mol s^-1 g^-1, concentration(Androst-4-ene-3,17-dione) 0 to 0.001 M, concentration(NADPH) 8e-05 M, Km(Androst-4-ene-3,17-dione) 0.00013 M
Rattus norvegicus: testosterone 17beta-dehydrogenase (NADP+) (EC 1.1.1.64), Akr1c1 (Q3MHS3). Source: Molecular cloning of a novel type of rat cytoplasmic 17beta-hydroxysteroid dehydrogenase distinct from the type 5 isozyme (PMID 16788056).
  Testosterone + NADP+ => NADPH + H+ + Androst-4-ene-3,17-dione; tissue liver; rate law Michaelis-Menten; recombinant; pH 7.4, 25 °C; kcat/Km(Testosterone) 1.667e+04 M^-1 s^-1, Km(Testosterone) 2.1e-05 M, concentration(NADP+) 0.001 M, kcat 0.35 s^-1
  NADPH + Androst-4-ene-3,17-dione + H+ => NADP+ + Testosterone; tissue liver; rate law Michaelis-Menten; recombinant; pH 7.4, 25 °C; kcat 0.03333 s^-1, concentration(NADPH) 0.0001 M, kcat/Km(Androst-4-ene-3,17-dione) 2.167e+04 M^-1 s^-1, Km(Androst-4-ene-3,17-dione) 1.6e-06 M
  Testosterone + NADP+ => Androst-4-ene-3,17-dione + NADPH + H+; tissue liver; rate law Michaelis-Menten; recombinant; pH 7.4, 25 °C; kcat 0.375 s^-1, kcat/Km(NADP+) 2.5e+05 M^-1 s^-1, Km(NADP+) 1.5e-06 M, concentration(Testosterone) 0.0001 M